# SHC-transforming protein 1
KEGG ortholog K06279
Symbol: SHC1

[Pathways]
  EGFR tyrosine kinase inhibitor resistance (map01521)
  Endocrine resistance (map01522)
  ErbB signaling pathway (map04012)
  MAPK signaling pathway - fly (map04013)
  Ras signaling pathway (map04014)
  Chemokine signaling pathway (map04062)
  Phospholipase D signaling pathway (map04072)
  Focal adhesion (map04510)
  Natural killer cell mediated cytotoxicity (map04650)
  Neurotrophin signaling pathway (map04722)
  Insulin signaling pathway (map04910)
  Estrogen signaling pathway (map04915)
  Prolactin signaling pathway (map04917)
  Relaxin signaling pathway (map04926)
  Growth hormone synthesis, secretion and action (map04935)
  Alcoholism (map05034)
  Bacterial invasion of epithelial cells (map05100)
  MicroRNAs in cancer (map05206)
  Glioma (map05214)
  Chronic myeloid leukemia (map05220)
  Breast cancer (map05224)
  Hepatocellular carcinoma (map05225)
  Gastric cancer (map05226)

[Genes in model organisms]
  Homo sapiens (human): SHC2, SHC4, SHC3, SHC1
  Mus musculus (house mouse): Shc1
  Drosophila melanogaster (fruit fly): Shc
  Caenorhabditis elegans (nematode): shc-1
  Rattus norvegicus (rat): Shc1
  Danio rerio (zebrafish): shc1

[References]
  Audero E et al. Adaptor ShcA protein binds tyrosine kinase Tie2 receptor and regulates migration and sprouting but not survival of endothelial cells. J Biol Chem 279:13224-33 (2004) doi:10.1074/jbc.M307456200
  Pelicci G et al. A novel transforming protein (SHC) with an SH2 domain is implicated in mitogenic signal transduction. Cell 70:93-104 (1992) PMID:1623525
